Enzyme: CERK1
Species: Arabidopsis thaliana
Database: iPTMnet
Note: the organism is that of the substrates

Substrates (phosphorylation sites) (1):
- AT5G18610 (Protein kinase superfamily protein): S244 (UniProt); T245 (UniProt); T250 (UniProt); PMID 27679653
